Relations between molecules in a Homo sapiens pathway from PathBank.
Pathway Commons derived these pairs by rule from the database's reactions. Any PMIDs belong to those reactions, and may not test the pair.

Each of CYP2C19, CYP3A7 catalyses a step that precedes the step catalysed by CYP2D6 [PMID 28478157, 31629065].
Didemethylcitalopram is consumed under control of MAOA, MAOB.
N-Desmethylcitalopram is consumed under control of CYP2D6, MAOA, MAOB.
1-[3-(dimethylamino)propyl]-1-(4-fluorophenyl)-1,3-dihydro-2-benzofuran-5-carbonitrile is consumed under control of CYP2C19, CYP2D6, CYP3A7, MAOA, MAOB.
Citalopram aldehyde is consumed under control of AOX1.
Didemethylcitalopram is used to produce Citalopram aldehyde, ammonia, hydrogen peroxide.
N-Desmethylcitalopram is used to produce Citalopram aldehyde, Didemethylcitalopram, formaldehyde, hydrogen peroxide, methylamine.
1-[3-(dimethylamino)propyl]-1-(4-fluorophenyl)-1,3-dihydro-2-benzofuran-5-carbonitrile is used to produce Citalopram N-oxide, Citalopram aldehyde, N-Desmethylcitalopram, dimethylamine, formaldehyde, hydrogen peroxide.
Citalopram aldehyde is used to produce Citalopram propionic acid, hydrogen peroxide.
AOX1 controls production of hydrogen peroxide [PMID 43154, 6380540, 11050152, 11306106, 14709625, 22279051]; Citalopram propionic acid.
CYP2C19 controls production of formaldehyde [PMID 15616152]; N-Desmethylcitalopram.
CYP2D6 controls production of Citalopram N-oxide, Didemethylcitalopram, N-Desmethylcitalopram, formaldehyde; hydrogen peroxide [PMID 25061110].
CYP3A7 controls production of N-Desmethylcitalopram, formaldehyde.
MAOA controls production of ammonia [PMID 4398930, 6408492, 8211186, 8515683]; hydrogen peroxide [PMID 2764901, 3996536, 4156831, 4398930, 6408492, 8211186 and 12 more]; Citalopram aldehyde, dimethylamine, methylamine.
MAOB controls production of ammonia [PMID 4016087, 6788990]; hydrogen peroxide [PMID 3996536, 4016087, 4156831, 6788990, 8255365, 8920635 and 9 more]; Citalopram aldehyde, dimethylamine, methylamine.

Genes (6): AOX1, CYP2C19, CYP2D6, CYP3A7, MAOA, MAOB
Small molecules (11): 1-[3-(dimethylamino)propyl]-1-(4-fluorophenyl)-1,3-dihydro-2-benzofuran-5-carbonitrile; Citalopram N-oxide; Citalopram aldehyde; Citalopram propionic acid; Didemethylcitalopram; N-Desmethylcitalopram; ammonia; dimethylamine; formaldehyde; hydrogen peroxide; methylamine

Pathway: Citalopram Metabolism Pathway